LCB1, serine palmitoyltransferase (Arabidopsis thaliana)

Lipid-related gene in the LIPID MAPS Proteome Database (LMP010570). Gene ID 829800. UniProt Q94IB8.

Synonyms: AP22.60; AP22_60; ATLCB1; EMB2779; EMBRYO DEFECTIVE 2779; FBR11; FUMONISIN B1 RESISTANT 11; LCB1; long-chain base1
Alternate names: serine palmitoyltransferase
EC Number: 2.3.1.50
Summary: Encodes the LCB1 subunit of serine palmitoyltransferase. Together with the LCB2 subunit, forms a functional serine palmitoyltransferase complex, which catalyzes the first reaction of sphingolipid biosynthesis. Knockout of LCB1 was embryo lethal. Partial suppression of LCB1 expression led to smaller plants due to reduced cell expansion.
Catalytic Activity: Palmitoyl-CoA + L-serine = CoA + 3-dehydro-D- sphinganine + CO(2).
Cofactor: Name=pyridoxal 5'-phosphate; Xref=ChEBI:CHEBI:597326; Evidence={ECO:0000250};
Disruption Phenotype: Defective Embryo and pollen lethality. RNAi mutants display plant size reduction, altered leaf morphology and increases in relative amounts of saturated sphingolipid long-chain bases. {ECO:0000269 PubMed:17194770, ECO:0000269 PubMed:18218968}.
Function: Serine palmitoyltransferase (SPT). The heterodimer formed with LCB2 constitutes the catalytic core. Involved in the regulation of the programmed cell death (PCD) signaling pathway. Plays an important role during male gametogenesis and embryogenesis. {ECO:0000269 PubMed:17194770, ECO:0000269 PubMed:18059378, ECO:0000269 PubMed:18218968}.
Pathway: Lipid metabolism; sphingolipid metabolism.
Similarity: Belongs to the class-II pyridoxal-phosphate-dependent aminotransferase family. {ECO:0000305}.
Subcellular Location: Endoplasmic reticulum membrane {ECO:0000269 PubMed:17194770}; Single-pass membrane protein {ECO:0000269 PubMed:17194770}.
Subunit: Heterodimer with LCB2 (LCB2a or LCB2b). Component of the serine palmitoyltransferase (SPT) complex, composed of LCB1 and LCB2 (LCB2a or LCB2b). {ECO:0000269 PubMed:17194770}.
Tissue Specificity: Ubiquitous. {ECO:0000269 PubMed:17194770}.
KEGG pathways: Metabolic pathways; Sphingolipid metabolism
Reactome pathways: Sphingolipid de novo biosynthesis; Sphingolipid metabolism
GO function: pyridoxal phosphate binding (IEA); serine C-palmitoyltransferase activity (IGI)
GO process: apoptotic process (IEA); cell growth (IMP); regulation of programmed cell death (IMP); sphingolipid biosynthetic process (TAS)
GO component: endoplasmic reticulum (IDA); integral component of membrane (IEA)
Domains: Aminotransferase, class I/classII; Pyridoxal phosphate-dependent transferase; Pyridoxal phosphate-dependent transferase, major region, subdomain 1